Kinetic measurements of one enzymatic reaction
Homo sapiens: enzyme, SLC13A2 (Q13183). Source: Functional differences between rabbit and human Na(+)-dicarboxylate cotransporters, NaDC-1 and hNaDC-1 (PMID 8946005).
  - forward direction; tissue proximal tubule; rate law Michaelis-Menten; recombinant; pH 7.5; Vmax 3.778e-12 ± 8.333e-13 mol/s, Km(Succinate) 0.0008 ± 0.0002 M, concentration(Na+) 0.1 M
  - forward direction; tissue proximal tubule; rate law Hill Cooperativity; recombinant; pH 7.5; Hill coefficient(Na+) 2.1 ± 0.3, S_half(Na+) 0.078 ± 0.019 M, Vmax 3.889e-13 ± 8.333e-14 mol/s, concentration(Succinate) 0.0001 M, concentration(Na+) 0 to 0.1 M
  - forward direction; tissue proximal tubule; inhibited by Furosemide
  - forward direction; tissue proximal tubule; inhibited by Flufenamate
Homo sapiens: enzyme, SLC13A3 (Q8WWT9). Source: Structure, function, and genomic organization of human Na(+)-dependent high-affinity dicarboxylate transporter (PMID 10794676).
  - forward direction; tissue placenta; rate law Michaelis-Menten; recombinant; pH 7.5, 22 °C; concentration(Na+) 0.14 M, concentration(Succinate) 2.5e-06 to 8e-05 M, Km(Succinate) 2.04e-05 ± 1.4e-06 M
  - forward direction; tissue placenta; rate law Hill Cooperativity; recombinant; pH 7.5, 22 °C; S_half(Na+) 0.049 ± 0.001 M, Hill coefficient(Na+) 2.7 ± 0.1, concentration(Na+) 0 to 0.14 M
  - forward direction; tissue placenta; rate law Michaelis-Menten; recombinant; pH 7.5, 22 °C; Km(Succinate) 0.000196 ± 2.5e-05 M, concentration(Na+) 0.1 M, concentration(Succinate) 5e-06 to 0.0005 M
  - forward direction; tissue placenta; rate law Michaelis-Menten; recombinant; pH 7.5, 22 °C; concentration(Na+) 0.1 M, Km(Succinate) 0.000102 ± 2e-05 M, concentration(Succinate) 5e-06 to 0.0005 M
  - forward direction; tissue placenta; inhibited by Li+; rate law Inhibition; recombinant; pH 7.5, 22 °C; concentration(Na+) 0.07 M, concentration(Li+) 0 to 0.03 M, Ki(Li+) 0.0026 ± 0.0001 M, concentration(Succinate) 0.0005 M
  - forward direction; tissue placenta; inhibited by Li+; rate law Inhibition; recombinant; pH 7.5, 22 °C; Ki(Li+) 0.005 ± 0.0009 M, concentration(Li+) 0 to 0.03 M, concentration(Na+) 0.07 M, concentration(Succinate) 0.0005 M
  - forward direction; tissue placenta; rate law Hill Cooperativity; recombinant; pH 7.5, 22 °C; Hill coefficient(Na+) 2.4, concentration(Succinate) 0.0005 M, concentration(Na+) 0.00125 to 0.06 M, S_half(Na+) 0.022 ± 0.004 M
  - forward direction; tissue placenta; rate law Michaelis-Menten; recombinant; pH 7.5, 22 °C; concentration(Na+) 0.14 M, Km(Succinate) 1.4e-05 ± 1e-06 M, concentration(Succinate) 5e-06 to 8e-05 M
Homo sapiens: enzyme, SLC13A3 (Q8WWT9). Source: Modulation of succinate transport in Hep G2 cell line by PKC (PMID 17395152).
  - forward direction; tissue retinal pigment epithelium
Homo sapiens: enzyme, SLC13A3 (Q8WWT9), Slc13a3 (Q9Z0Z5). Source: Structure, function, and genomic organization of human Na(+)-dependent high-affinity dicarboxylate transporter (PMID 10794676).
  - forward direction; tissue placenta; rate law Michaelis-Menten; recombinant; pH 7.5, 22 °C; concentration(Succinate) 5e-06 to 8e-05 M, concentration(Na+) 0.14 M, Km(Succinate) 1.9e-05 ± 1e-06 M
Homo sapiens:
  - forward direction; rate law Michaelis-Menten; pH 7.4, 37 °C; concentration(Succinate) 0 to 0.001 M, concentration(Na+) 0.12 M, Km(Succinate) 9.543e-05 ± 3.437e-05 M, Vmax 1.285e-12 ± 4.518e-13 mol/s
  - forward direction; rate law Michaelis-Menten; pH 7.4, 37 °C; Vmax 7.93e-13 ± 7.883e-14 mol/s, concentration(12-O-Tetradecanoylphorbol 13-acetate) 1e-07 M, concentration(Succinate) 1e-05 M, Km(Succinate) 2.817e-05 ± 8.4e-07 M, concentration(Na+) 0.12 M
  - forward direction; rate law Michaelis-Menten; pH 7.4, 37 °C; Km(Succinate) 0.00069 to 0.00077 M, concentration(Succinate) 0 to 0.002 M
  - forward direction; rate law Noncompetitive inhibition; recombinant; pH 7.4, 22 °C; concentration(Na+) 0.12 M, concentration(Succinate) 1e-05 to 0.0001 M, concentration(N-(p-Amylcinnamoyl)anthranilic acid) 0 to 2.5e-05 M, Ki(N-(p-Amylcinnamoyl)anthranilic acid) 1.53e-05 ± 3.3e-06 M, IC50(N-(p-Amylcinnamoyl)anthranilic acid) 1.06e-05 ± 2.4e-06 M
Oryctolagus cuniculus: enzyme, SLC13A2 (Q28615). Source: Functional differences between rabbit and human Na(+)-dicarboxylate cotransporters, NaDC-1 and hNaDC-1 (PMID 8946005).
  - forward direction; tissue proximal tubule; rate law Michaelis-Menten; recombinant; pH 7.5; Vmax 3.167e-12 ± 2.5e-13 mol/s, Km(Succinate) 0.0005 ± 0.0001 M, concentration(Na+) 0.1 M
  - forward direction; tissue proximal tubule; rate law Hill Cooperativity; recombinant; pH 7.5; Hill coefficient(Na+) 1.6 ± 0.9, S_half(Na+) 0.041 ± 0.031 M, Vmax 6.944e-13 ± 2.778e-14 mol/s, concentration(Succinate) 0.0001 M, concentration(Na+) 0 to 0.1 M
  - forward direction; tissue proximal tubule; inhibited by LiCl; rate law Hill cooperative inhibition; recombinant; pH 7.5; concentration(Na+) 0 to 0.1 M, Hill coefficient(Na+) 1.3 ± 0.4, Vmax 3.333e-13 ± 1.111e-13 mol/s, concentration(LiCl) 0.0025 M, concentration(Succinate) 0.0001 M, S_half(Na+) 0.041 ± 0.025 M
  - forward direction; tissue proximal tubule; inhibited by Furosemide
  - forward direction; tissue proximal tubule; inhibited by Flufenamate
Rattus norvegicus: enzyme, SLC13A3 (Q8WWT9), Slc13a3 (Q9Z0Z5). Source: Structure, function, and genomic organization of human Na(+)-dependent high-affinity dicarboxylate transporter (PMID 10794676).
  - forward direction; rate law Michaelis-Menten; recombinant; pH 7.5, 22 °C; Km(Succinate) 2.2e-06 ± 2e-07 M, concentration(Na+) 0.14 M, concentration(Succinate) 1e-06 to 1.5e-05 M
Rattus norvegicus: enzyme, Slc13a3 (Q9Z0Z5). Source: Structure, function, and genomic organization of human Na(+)-dependent high-affinity dicarboxylate transporter (PMID 10794676).
  - forward direction; rate law Michaelis-Menten; recombinant; pH 7.5, 22 °C; concentration(Na+) 0.14 M, Km(Succinate) 3e-06 ± 3e-07 M, concentration(Succinate) 1e-06 to 1.5e-05 M
Staphylococcus aureus: enzyme, sdcS (Q99SX1). Source: Functional reconstitution of SdcS, a Na+-coupled dicarboxylate carrier protein from Staphylococcus aureus (PMID 17114260).
  - forward direction; rate law Michaelis-Menten; recombinant; 22 °C; Vmax 3e-05 ± 4.5e-06 mol s^-1 g^-1, concentration(Na+) 0.1 M, concentration(Succinate) 2e-07 to 0.0002 M, Km(Succinate) 1.2e-05 ± 1.9e-06 M
  - forward direction; rate law Hill Cooperativity; recombinant; 22 °C; S_half(Na+) 0.012 ± 0.0008 M, concentration(Na+) 0 to 0.2 M, concentration(Succinate) 0.0001 M, Hill coefficient(Na+) 1.1 to 1.2, Vmax 3.667e-05 ± 3.333e-06 mol s^-1 g^-1

Reaction: Succinate + Na+ <-> Succinate + Na+ (SABIO-RK)